MNXR109621: R05479

Reaction: 4-4-Dichlorobenzophenone = bis(4-chlorophenyl)acetic acid
Not balanced or not checked.
Compounds:
- 4-4-Dichlorobenzophenone (MNXM10141; chebi:194706), C13H8Cl2O, charge 0, SMILES O=C(C1=CC=C(Cl)C=C1)C1=CC=C(Cl)C=C1
- bis(4-chlorophenyl)acetic acid (MNXM5077; chebi:28139), C14H10Cl2O2, charge 0, SMILES O=C(O)C(C1=CC=C(Cl)C=C1)C1=CC=C(Cl)C=C1

The same reaction in each source database:
- KEGG R05479: Bis(4'-chlorophenyl)acetate <=> 4,4'-Dichlorobenzophenone
- ModelSEED rxn03776 (R05479): DDA = DBP
